Caption: In the amyloidogenic pathway, the ectodomain shedding of the full length APP (flAPP) by BACE yields the immediate GSEC substrate, APPC99. GSEC endopeptidase cleavage of APPC99 generates APP intracellular domain (AICD50‐99 or AICD49‐99) and a “de novo” generated Aβ substrate (Aβ48 or Aβ49, respectively). While the AICDs are released, the Aβ48 and Aβ49 are subjected to subsequent GSEC proteolysis (carboxypeptidase‐like γ‐cleavages).GSEC structure with co‐purifying helical peptide (PDB: 5FN3) is presented. PSEN1 is shown in light brown, PEN‐2 in dark brown, APH1A in gold, NCT in green, and the co‐purifying helical peptide in red. The topology of the helical peptide (putative GSEC substrate) is indicated by the amino and carboxyl terminal groups. The interface between the N‐terminal part of the helical peptide, the NCT ectodomain and PSEN1 is magnified, and NCT side chains are shown.
Paper: Extracellular interface between APP and Nicastrin regulates Aβ length and response to γ‐secretase modulators. Dieter Petit, et al. EMBO J. 2019 Jun 17;38(12):e101494. PMC6576158, F1
Pathway figure: Extracellular interface between APP and Nicastrin regulates AB length and response to G‐secretase modulators
